Organism: Severe acute respiratory syndrome-related coronavirus

Components:
- the complex SARS-CoV cleaved Spike protein complex (CPX-5694)
- CLEC4M (C-type lectin domain family 4 member M, UniProt Q9H2X3)

All protein subunits: CLEC4M, S
Disease: Severe acute respiratory syndrome (SARS) [EFO:0000694]: A viral respiratory infection caused by the SARS coronavirus. It is transmitted through close person-to-person contact. It is manifested with high fever, headache, dry cough and myalgias. It may progress to pneumonia and cause death.
Evidence: biological system reconstruction evidence based on orthology evidence used in manual assertion (ECO:0005544)
References: PMID 15479853

Complex: SARS-CoV Spike - human CLEC4M lectin complex
Complex Portal accession: CPX-5696

Binding of SARS-CoV coronavirus Spike protein to human lectin CLEC4M expressed on innate immune cells and subsequent internalisation may lead to virus clearance or, on the contrary, result in spread of the virus to susceptible cells, or even other hosts.

Properties: Complex formation is glycan dependent, via high-mannose and complex N-glycans.

Gene Ontology: receptor-mediated virion attachment to host cell (GO:0046813); receptor-mediated endocytosis of virus by host cell (GO:0019065); viral entry into host cell (GO:0046718)